linoleate 10R-lipoxygenase
Rhea reaction RHEA:31695

Enzyme classification: EC 1.13.11.62, linoleate 10R-lipoxygenase
Equation: (9Z,12Z)-octadecadienoate + O2 = (8E,10R,12Z)-10-hydroperoxyoctadeca-8,12-dienoate
Left side:
- (9Z,12Z)-octadecadienoate [linoleate]: CHEBI:30245; formula C18H31O2, charge -1; SMILES CCCCC/C=C\C/C=C\CCCCCCCC(=O)[O-]
- O2 [dioxygen]: CHEBI:15379; formula O2, charge 0; SMILES O=O
Right side:
- (8E,10R,12Z)-10-hydroperoxyoctadeca-8,12-dienoate [(8E,10R,12Z)-10-hydroperoxy-8,12-octadecadienoate]: CHEBI:63324; formula C18H31O4, charge -1; SMILES CCCCC/C=C\C[C@H](/C=C/CCCCCCC(=O)[O-])OO
Reaction SMILES (left to right): CCCCC/C=C\C/C=C\CCCCCCCC(=O)[O-].O=O>>CCCCC/C=C\C[C@H](/C=C/CCCCCCC(=O)[O-])OO
Status: approved, chemically balanced.
Cross-references: MetaCyc RXN-12761; KEGG R09811

Enzymes curated in Swiss-Prot (3 proteins, 3 organisms):
- Aspergillus fumigatus (strain ATCC MYA-4609 / CBS 101355 / FGSC A1100 / Af293) (Neosartorya fumigata): ppoC, Linoleate 10R-lipoxygenase (Q4WY82; physiological direction left-to-right; experimental; PMID:19289462)
- Fusarium oxysporum (strain Fo5176) (Fusarium vascular wilt): FOXB_03425, Bifunctional dioxygenase (DOX)-epoxy alcohol synthase (EAS) (F9FAJ9; physiological direction left-to-right; experimental; PMID:25121983)
- Pyricularia oryzae (strain 70-15 / ATCC MYA-4617 / FGSC 8958) (Rice blast fungus) (Magnaporthe oryzae): MGG_10859, Bifunctional dioxygenase (DOX)-epoxy alcohol synthase (EAS) (G4N2X9; physiological direction left-to-right; experimental; PMID:25121983)

Literature: PMID:20045744, PMID:19289462, PMID:25121983
